# uncharacterized protein
KEGG ortholog K07074

Functional classification:
- KEGG Orthology (KO) > Not Included in Pathway or Brite > Poorly characterized > Function unknown

Genes in model organisms:
- Bacillus subtilis subsp. subtilis 168: ycgL
- Pseudomonas aeruginosa PAO1: PA4584

Cross-references:
- COG: COG3541
